EC 5.3.3.12: L-dopachrome isomerase (BRENDA) (part 2 of 2)
Reaction: L-Dopachrome = 5,6-Dihydroxyindole-2-carboxylate

Pasupuleti, V.; Du, W.; Gupta, Y.; Yeh, I.J.; Montano, M.; Magi-Galuzzi, C.; Welford, S.M. Dysregulated D-dopachrome tautomerase, a hypoxia-inducible factor-dependent gene, cooperates with macrophage migration inhibitory factor in renal tumorigenesis (2014), J. Biol. Chem., 289, 3713-3723.
Organisms: Homo sapiens
Function: physiological function (the enzyme promotes tumor cell and endothelial cell migration)
Source tissue: RCC-4 cell; renal cell carcinoma cell
Names used: Macrophage migration inhibitory factor; MIF

Iwata, T.; Taniguchi, H.; Kuwajima, M.; Taniguchi, T.; Okuda, Y.; Sukeno, A.; Ishimoto, K.; Mizusawa, N.; Yoshimoto, K. The action of D-dopachrome tautomerase as an adipokine in adipocyte lipid metabolism (2012), PLoS ONE, 7, e33402.
Organisms: Homo sapiens
Natural substrates and products: L-dopachrome -> 5,6-dihydroxyindole-2-carboxylate
Function: physiological function (serum enzyme levels are elevated in patients with obesity and type 2 diabetes. and mRNA levels of MIF in subcutaneous abdominal adipose cells are positively associated with adipocyte size and insulin resistance)
Source tissue: adipocyte; preadipocyte; serum
Names used: DDT; dopachrome tautomerase

Merk, M.; Zierow, S.; Leng, L.; Das, R.; Du, X.; Schulte, W.; Fan, J.; Lue, H.; Chen, Y.; Xiong, H.; Chagnon, F.; Bernhagen, J.; Lolis, E.; Mor, G.; Lesur, O.; Bucala, R. The D-dopachrome tautomerase (DDT) gene product is a cytokine and functional homolog of macrophage migration inhibitory factor (MIF) (2011), Proc. Natl. Acad. Sci. USA, 108, E577-E585.
Organisms: Homo sapiens
Substrates and products: 4-hydoxyphenylpyruvate -> ?; D-dopachrome -> ?
Function: physiological function (the enzyme binds to the type II transmembrane protein, CD74, leading to its intracellular phosphorylation, the recruitment of the coreceptor CD44, and the activation of SRC family kinases and the ERK1/2 MAPK pathway. The enzyme counterregulates the inhibitory effect of glucocorticoids on tissue necrosis factor production from lipopolysaccharide-stimulated macrophages)
Names used: Macrophage migration inhibitory factor; MIF

Roger, T.; Schlapbach, L.J.; Schneider, A.; Weier, M.; Wellmann, S.; Marquis, P.; Vermijlen, D.; Sweep, F.C.; Leng, L.; Bucala, R.; Calandra, T.; Giannoni, E. Plasma levels of macrophage migration inhibitory factor and D-dopachrome tautomerase show a highly specific profile in early life (2017), Front. Immunol., 8, 26 .
Organisms: Homo sapiens
Source tissue: blood plasma
Application: medicine (lower enzyme levels on postnatal day 6 are associated with an increased risk of developing bronchopulmonary dysplasia and late-onset neonatal sepsis)
Names used: DDT; dopachrome delta-isomerase; Mif-2

Guo, D.; Guo, J.; Yao, J.; Jiang, K.; Hu, J.; Wang, B.; Liu, H.; Lin, L.; Sun, W.; Jiang, X. D-dopachrome tautomerase is over-expressed in pancreatic ductal adenocarcinoma and acts cooperatively with macrophage migration inhibitory factor to promote cancer growth (2016), Int. J. Cancer, 139, 2056-2067 .
Organisms: Homo sapiens
Inhibitors (-): 4-iodo-6-phenylpyrimidine
Function: malfunction (enzyme knockdown inhibits ERK1/2 and AKT phosphorylation, increases p53 expression and attenuates proliferation and invasion of PANC-1 cells)
Localisation: plasma membrane
Source tissue: AsPC-1 cell; BxPC-3 cell; PANC-1 cell; pancreatic ductal adenocarcinoma cell
Cloning: expressed in HEK-293 cells
Names used: D-dopachrome tautomerase; DDT; Mif-2

Kim, B.S.; Tilstam, P.V.; Hwang, S.S.; Simons, D.; Schulte, W.; Leng, L.; Sauler, M.; Ganse, B.; Averdunk, L.; Kopp, R.; Stoppe, C.; Bernhagen, J.; Pallua, N.; Bucala, R. D-dopachrome tautomerase in adipose tissue inflammation and wound repair (2017), J. Cell. Mol. Med., 21, 35-45 .
Organisms: Homo sapiens
Function: physiological function (the enzyme is beneficial in wound repair of inflamed adipose tissue by improving fibroblast survival and proliferation)
Expression: down-regulated (enzyme protein levels and mRNA expression are significantly decreased in subcutaneous adipose tissue adjacent to acutely inflamed wounds)
Source tissue: adipose tissue
Names used: D-dopachrome isomerase; D-DT; Mif-2

Qi, D.; Atsina, K.; Qu, L.; Hu, X.; Wu, X.; Xu, B.; Piecychna, M.; Leng, L.; Fingerle-Rowson, G.; Zhang, J.; Bucala, R.; Young, L.H. The vestigial enzyme D-dopachrome tautomerase protects the heart against ischemic injury (2014), J. Clin. Invest., 124, 3540-3550 .
Organisms: Mus musculus
Function: physiological function (the enzyme protects the heart against ischemic injury)
Expression: up-regulated (the enzyme is secreted by the heart after ischemic stress)
Source tissue: cardiomyocyte
Names used: D-dopachrome isomerase; DDT

Kobold, S.; Merk, M.; Hofer, L.; Peters, P.; Bucala, R.; Endres, S. The macrophage migration inhibitory factor (MIF)-homologue D-dopachrome tautomerase is a therapeutic target in a murine melanoma model (2014), Oncotarget, 5, 103-107 .
Organisms: Mus musculus
Source tissue: 4T1 cell; B16-F10 cell; breast cancer cell; melanoma cell
Names used: D-dopachrome isomerase; D-DT